POU2F1: innate immunity interactions
Curated in InnateDB. Organism: Homo sapiens.

POU2F1 (Oct-1) physically associates with the IL5 promoter (physical association; IL5 DNA). electrophoretic mobility supershift assay, T cell, acute lymphoblastic leukemia cell, PMID 12354764
POU2F1 physically associates with CSF2 enhancer (physical association; CSF2 DNA). chromatin immunoprecipitation assay, T cell, T-lymphocyte cell line, PMID 16498406
POU2F1 physically associates with IL2 enhancer (physical association; IL2 DNA). chromatin immunoprecipitation assay, T cell, T-lymphocyte cell line, PMID 16498406
POU2F1 physically associates with IL3 promoter (physical association; IL3 DNA). chromatin immunoprecipitation assay, T cell, T-lymphocyte cell line, PMID 16498406